H2O exchange in an organism that the file does not name
Subsystem of OptFlux repository model iAK692, a genome-scale metabolic model of an organism that the file does not name. It holds 2 reactions.

- H2O [cytosol] <=> H2O [extra_organism]. H2O transport via diffusion (extracellular to periplasm), no gene assigned.
Boundary reactions, extra_organism, both ways: H2O.